Organisms with evidence: Cereibacter sphaeroides, Haloarcula marismortui, Chloroflexus aurantiacus, Rhodobacter capsulatus, Metallosphaera sedula, Homo sapiens, Rattus norvegicus, Acidianus brierleyi, Propionibacterium freudenreichii subsp. shermanii, Escherichia coli str. K-12 substr. MG1655, Clostridium cochlearium, Clostridium tetanomorphum, Trypanosoma brucei, Trichomonas vaginalis, Advenella mimigardefordensis DPN7, Mycobacterium tuberculosis H37Rv, Saccharomyces cerevisiae, Arabidopsis thaliana, Helicobacter pylori 26695, Ascaris suum, Methylorubrum extorquens AM1, Medicago sativa, Sus scrofa, Mytilus trossulus, Triticum aestivum, Daucus carota, Acetobacter aceti, Aspergillus terreus, Salmonella enterica subsp. enterica serovar Typhimurium, Azotobacter vinelandii, Helicobacter pylori SS1, Chlorobium limicola, Peptoniphilus asaccharolyticus, Halobacterium salinarum
Source: MetaCyc
The source copy stores no step order; order and directions below are inferred from shared metabolites.

Reaction steps:
1. 2-methylfumaryl-CoA + H2O <=> (2R,3S)-β-methylmalyl-CoA (EC 4.2.1.148)
   enzyme: mesaconyl-CoA hydratase [Cereibacter sphaeroides], encoded by mch (RHOS4_25880)
   enzyme: mesaconyl-CoA hydratase [Haloarcula marismortui], encoded by mch (rrnAC0688)
   enzyme: β-methylmalyl-CoA dehydratase [Chloroflexus aurantiacus], encoded by mch (Caur_0173)
   follows step 8
2. (2R,3S)-β-methylmalyl-CoA <=> glyoxylate + propanoyl-CoA (EC 4.1.3.24)
   enzyme: β-methylmalyl-CoA lyase [Rhodobacter capsulatus], encoded by mcl1 (B6E2X2)
   enzyme: β-methylmalyl-CoA lyase, gene not recorded (protein L-malyl-CoA/beta-methylmalyl-CoA lyase monomer)
   enzyme: β-methylmalyl CoA lyase [Chloroflexus aurantiacus], encoded by mclA (Caur_0174); activated by Mg2+ (allosteric)
   enzyme: β-methylmalyl-CoA lyase [Haloarcula marismortui], encoded by mcl (rrnAC0690); cofactors: Mn2+
   enzyme: beta-methylmalyl-CoA lyase [Cereibacter sphaeroides], encoded by mcl1
3. ATP + propanoyl-CoA + hydrogencarbonate <=> H+ + (S)-methylmalonyl-CoA + phosphate + ADP (EC 6.4.1.3)
   enzyme: propionyl CoA carboxylase [Metallosphaera sedula], encoded by Msed_1375 (A4YGI1) + Msed_0148 (A4YD23) + Msed_0147 (A4YD22); cofactors: biotin; inhibited by coenzyme A, succinyl-CoA, malonyl-CoA
   enzyme: propionyl-CoA carboxylase [Cereibacter sphaeroides], encoded by pccA (Q3J4D9) + pccB (RHOS4_07730)
   enzyme: propionyl-CoA carboxylase [Haloarcula marismortui], encoded by pccB (Q5UWC0)
   enzyme: propionyl-CoA carboxylase [Chloroflexus aurantiacus], encoded by Caur_3435 (A9WKJ2) + Caur_2034 (A9WEI4)
   enzyme: propionyl-CoA carboxylase [Homo sapiens], encoded by PCCA (P05165); located in mitochondrion
   enzyme: propionyl-CoA carboxylase [Rattus norvegicus], encoded by Pcca (P14882) + Pccb (P07633); cofactors: biotin
   enzyme: propionyl-CoA carboxylase, gene not recorded; inhibited by K+, Na+
   enzyme: propionyl CoA carboxylase [Acidianus brierleyi], encoded by accB (Q877I4) + accC (Q877I5) + pccB (Q877I3); cofactors: biotin
   enzyme: propionyl-CoA carboxylase [Homo sapiens], encoded by PCCB (Q96CX0); located in cytoplasm, mitochondrion
4. (S)-methylmalonyl-CoA <=> (R)-methylmalonyl-CoA (EC 5.1.99.1)
   enzyme: methylmalonyl-CoA epimerase [Chloroflexus aurantiacus], encoded by mcee (A9WGS0)
   enzyme: DL-methylmalonyl-CoA racemase, gene not recorded (protein methylmalonyl-CoA racemase subunit); activated by Co2+, Fe2+, succinyl-CoA (allosteric), Mn2+; inhibited by EDTA, acetyl-CoA, coenzyme A, Cd2+, Cu2+, glutaryl-CoA, malonyl-CoA, Zn2+, octanoyl-CoA, propanoyl-CoA, butanoyl-CoA
   enzyme: methylmalonyl-CoA epimerase [Cereibacter sphaeroides], encoded by epi (B8XVS7); cofactors: Co2+
   enzyme: methylmalonyl-CoA epimerase [Homo sapiens], encoded by MCEE (Q96PE7)
   enzyme: methylmalonyl CoA epimerase [Propionibacterium freudenreichii], encoded by GI:18042134 (Q8VQN0); cofactors: Co2+
   enzyme: methylmalonyl-CoA epimerase [Metallosphaera sedula], encoded by Msed_0639 (A4YEG2); cofactors: Mg2+, Ni2+, Co2+
   enzyme: methylmalonyl-CoA epimerase, gene not recorded
5. (R)-methylmalonyl-CoA <=> succinyl-CoA (EC 5.4.99.2)
   enzyme: methylmalonyl-CoA mutase [Propionibacterium freudenreichii], encoded by mutA (P11652) + mutB (P11653); cofactors: adenosylcobalamin
   enzyme: methylmalonyl-CoA mutase [Chloroflexus aurantiacus], encoded by Caur_2509 (A9WI24) + Caur_2508 (A9WI23)
   enzyme: methylmalonyl-CoA mutase [Metallosphaera sedula], encoded by Msed_0638 (A4YEG1) + Msed_2055 (A4YIE3); cofactors: adenosylcobalamin
   enzyme: methylmalonyl-CoA mutase [Homo sapiens], encoded by MUT (P22033); cofactors: adenosylcobalamin; located in mitochondrion
   enzyme: methylmalonyl-CoA mutase [Cereibacter sphaeroides], encoded by mcmA (RHOS4_07790)
   enzyme: methylmalonyl-CoA mutase, gene not recorded (protein methylmalonyl-CoA mutase subunit); cofactors: adenosylcobalamin
   enzyme: methylmalonyl-CoA mutase, gene not recorded
   enzyme: methylmalonyl-CoA mutase [Escherichia coli], encoded by scpA (b2917); cofactors: adenosylcobalamin; inhibited by Mn2+, Zn2+; located in cytosol
6. L-glutamate <=> (2S, 3S)-3-methylaspartate (EC 5.4.99.1)
   enzyme: glutamate mutase [Haloarcula marismortui], encoded by mamB (rrnAC0685) + mamA (rrnAC0684)
   enzyme: glutamate mutase [Clostridium cochlearium], encoded by glmE (P80077); cofactors: adenosylcobalamin; located in cytosol
   enzyme: glutamate mutase, gene not recorded (protein glutamate mutase σ subunit + glutamate mutase ε subunit); inhibited by hydrazine
   enzyme: glutamate mutase [Clostridium cochlearium], encoded by glmS; located in cytosol
   enzyme: glutamate mutase, encoded by mamA
7. (2S, 3S)-3-methylaspartate <=> ammonium + mesaconate (EC 4.3.1.2)
   enzyme: methylaspartate ammonia-lyase [Haloarcula marismortui], encoded by mal (rrnAC0687)
   enzyme: 3-methylaspartase [Clostridium tetanomorphum], encoded by Q05514; cofactors: Mg2+, K+
8. succinyl-CoA + mesaconate => 2-methylfumaryl-CoA + succinate (EC 2.8.3.26)
   enzyme: succinyl-CoA:mesaconate CoA transferase [Haloarcula marismortui], encoded by mct (rrnAC0683)
   follows step 5
9. succinyl-CoA + ADP + phosphate <=> succinate + coenzyme A + ATP (EC 6.2.1.5)
   enzyme: succinyl-CoA synthetase [Trypanosoma brucei], encoded by Tb927.3.2230 (Q582T6) + Tb10.6k15.3250 (Q38AM2)
   enzyme: succinyl-CoA ligase [Homo sapiens], encoded by SUCLA2 (Q9P2R7) + SUCLG1 (P53597)
   enzyme: succinate-CoA ligase, gene not recorded
   enzyme: succinyl-CoA synthetase, gene not recorded
   enzyme: succinyl-CoA synthetase [Trichomonas vaginalis], encoded by α-SCS2 (P53400) + β-SCS (Q03184); cofactors: Mg2+
   enzyme: succinyl-CoA synthetase [Escherichia coli], encoded by sucD (b0729) + sucC (b0728); cofactors: Mg2+; activated by ADP; located in cytosol
   enzyme: succinyl-CoA synthetase, gene not recorded; cofactors: Mg2+
   enzyme: succinyl-CoA synthetase (ADP-forming) [Advenella mimigardefordensis DPN7], encoded by sucD (B3TZD9) + sucC (B3TZD8); cofactors: Mn2+
   enzyme: Succinyl-CoA ligase [Mycobacterium tuberculosis], encoded by sucD (Rv0952) + sucC (Rv0951)
   follows step 5
10. an electron-transfer quinone [out] + succinate <=> an electron-transfer quinol [out] + fumarate (EC 1.3.5.1)
   enzyme: succinate dehydrogenase (quinone) [Saccharomyces cerevisiae], encoded by SDH4 (YDR178W) + SDH3 (YKL141W) + SDH1 (YKL148C) + SDH2 (YLL041C)
   enzyme: succinate dehydrogenase [Mycobacterium tuberculosis], encoded by sdhA (O53370); located in membrane
   enzyme: succinate dehydrogenase [Arabidopsis thaliana], encoded by SDH1 (At5g66760) + SDH2 (At5g40650) + SDH3-1 (At5g09600) + SDH4 (At2g46505) + SDH5 (At1g47420) + SDH6 (At1g08480) + SDH7-2 (At3g47833) + SDH8 (At2g46390); activated by ATP, an ubiquinol; inhibited by oxaloacetate, thenoyl trifluoro acetone
   follows step 8
11. fumarate + H2O <=> (S)-malate (EC 4.2.1.2)
   enzyme: fumarase [Helicobacter pylori], encoded by fumC (HP_1325)
   enzyme: fumarase B [Escherichia coli], encoded by fumB (b4122); inhibited by superoxide
   enzyme: fumarase [Escherichia coli], encoded by fumD (b1675), fumE (b2929); located in cytosol
   enzyme: fumarase, gene not recorded
   enzyme: fumarase [Arabidopsis thaliana], encoded by FUM2 (At5g50950); located in cytosol
   enzyme: fumarase [Ascaris suum], encoded by AY296131 (Q7Z1D9); inhibited by NAD+ (competitive), meso-tartrate (competitive), ATP (competitive)
   enzyme: fumarate hydratase [Homo sapiens], encoded by FH (P07954)
   enzyme: fumarase C [Escherichia coli], encoded by fumC (b1611); inhibited by citrate (competitive), tungstate (competitive); located in cytosol
   enzyme: fumarate hydratase, gene not recorded
   enzyme: fumarase A [Escherichia coli], encoded by fumA (b1612); cofactors: a [4Fe-4S] iron-sulfur cluster; inhibited by superoxide, 2-hydroxy-3-nitropropionate, Ag+, Cd2+, Zn2+, Hg2+
   enzyme: fumarase [Mycobacterium tuberculosis], encoded by fumC (Rv1098c)
12. glyoxylate + acetyl-CoA <=> (S)-malyl-CoA (EC 4.1.3.24)
   enzyme: malyl coenzyme A lyase [Methylobacterium extorquens], encoded by mclA (P71503); activated by Mg2+ (allosteric); inhibited by (R)-malyl-CoA
   enzyme: L-malyl CoA lyase [Chloroflexus aurantiacus], encoded by mclA (Caur_0174); activated by Mg2+ (allosteric)
   enzyme: (S)-malyl-CoA lyase, gene not recorded (protein L-malyl-CoA/beta-methylmalyl-CoA lyase monomer)
   enzyme: malyl-CoA synthase [Haloarcula marismortui], encoded by ms (rrnAC1965); cofactors: Mg2+
   enzyme: (S)-malyl-CoA lyase [Haloarcula marismortui], encoded by mcl (rrnAC0690); cofactors: Mn2+
   enzyme: malyl-CoA lyase [Rhodobacter capsulatus], encoded by mcl1 (B6E2X2); activated by Mn2+ (allosteric)
   enzyme: malyl coenzyme A lyase [Cereibacter sphaeroides], encoded by mcl1
   follows step 2
13. (S)-malyl-CoA + H2O => (S)-malate + coenzyme A + H+ (EC 3.1.2.30)
   no enzyme is linked to this step in the database
14. (S)-malate + NAD+ <=> oxaloacetate + NADH + H+ (EC 1.1.1.37)
   enzyme: malate dehydrogenase [Arabidopsis thaliana], encoded by AT5G09660 (At5g09660), AT1G53240 (At1g53240), AT2G22780 (At2g22780)
   enzyme: malate dehydrogenase (NAD-linked) [Methylobacterium extorquens], encoded by mdh (MexAM1_META1p1537)
   enzyme: malate dehydrogenase (NAD) [Arabidopsis thaliana], encoded by At3G47520 (At3g47520); located in chloroplast
   enzyme: malate dehydrogenase (NAD) [Medicago sativa], encoded by cMDH (O48905); located in cytosol
   enzyme: malate dehydrogenase [Sus scrofa], encoded by MDH1 (P11708)
   enzyme: malate dehydrogenase [Mytilus trossulus], encoded by cmdh (Q3S893)
   enzyme: malate dehydrogenase [Mycobacterium tuberculosis], encoded by mdh (Rv1240)
   enzyme: malate dehydrogenase [Homo sapiens], encoded by MDH1 (P40925)
   enzyme: malate dehydrogenase (NAD), gene not recorded
   enzyme: malate dehydrogenase [Triticum aestivum], encoded by cyMDH (A3KLL4); located in cytosol
   enzyme: malate dehydrogenase [Escherichia coli], encoded by mdh (b3236); located in membrane, cytosol
   enzyme: malate dehydrogenase, gene not recorded
   enzyme: malate dehydrogenase [Homo sapiens], encoded by MDH2 (P40926); located in mitochondrial lumen
   follows step 11
15. acetyl-CoA + H2O + oxaloacetate => citrate + coenzyme A + H+ (EC 2.3.3.3, 2.3.3.16, 2.3.3.1)
   enzyme: citrate synthase [Escherichia coli], encoded by gltA (b0720); activated by acetyl-CoA (allosteric), K+, ADP-D-ribose; inhibited by 2-oxoglutarate (allosteric), adenosine 3'-monophosphate (competitive), carboxymethyl-CoA, NADH (allosteric), propanoyl-CoA; located in cytosol
   enzyme: citrate synthase, gene not recorded
   enzyme: citrate synthase [Mycobacterium tuberculosis], encoded by gltA2 (Rv0896)
   enzyme: citrate synthase [Daucus carota], encoded by CS (O80433); located in mitochondrion
   enzyme: citrate synthase [Acetobacter aceti], encoded by aarA (P20901)
   enzyme: citrate synthase [Saccharomyces cerevisiae], encoded by CIT3 (YPR001W)
   enzyme: citrate synthase [Helicobacter pylori], encoded by gltA (HP_0026)
   enzyme: citrate synthase [Escherichia coli], encoded by prpC (b0333); located in cytosol
   enzyme: citrate synthase [Haloarcula marismortui], encoded by citZ (Q5UZI9)
   enzyme: citrate synthase [Homo sapiens], encoded by CS (O75390)
   enzyme: citrate synthase [Arabidopsis thaliana], encoded by CSY4 (At2g44350); located in mitochondrion
16. citrate <=> cis-aconitate + H2O (EC 4.2.1.3)
   enzyme: citrate dehydratase [Homo sapiens], encoded by ACO2 (Q99798); located in mitochondrial lumen
   enzyme: aconitase [Aspergillus terreus], encoded by Aco (O74699); located in mitochondrial lumen
   enzyme: aconitate hydratase [Salmonella enterica], encoded by acnB (STM0158), acnA (STM1712)
   enzyme: citrate hydro-lyase [Escherichia coli], encoded by acnB (b0118); cofactors: a [4Fe-4S] iron-sulfur cluster; located in cytosol
   enzyme: citrate hydro-lyase (cis-aconitate-forming), gene not recorded (protein aconitase)
   enzyme: Cytoplasmic aconitate hydratase [Homo sapiens], encoded by ACO1 (P21399); located in cytosol
   enzyme: aconitase [Arabidopsis thaliana], encoded by ACO1 (At4g35830)
   enzyme: citrate hydro-lyase (cis-aconitate-forming) [Mycobacterium tuberculosis], encoded by acn (Rv1475c)
   enzyme: aconitate hydratase [Saccharomyces cerevisiae], encoded by ACO1 (YLR304C)
   enzyme: citrate hydro-lyase (cis-aconitate-forming) [Escherichia coli], encoded by acnA (b1276); cofactors: a [4Fe-4S] iron-sulfur cluster; located in cytosol
17. cis-aconitate + H2O <=> D-threo-isocitrate (EC 4.2.1.3)
   enzyme: D-threo-isocitrate hydro-lyase (cis-aconitate-forming) [Mycobacterium tuberculosis], encoded by acn (Rv1475c)
   enzyme: D-threo-isocitrate hydro-lyase (cis-aconitate-forming) [Escherichia coli], encoded by acnA (b1276); cofactors: a [4Fe-4S] iron-sulfur cluster; located in cytosol
   enzyme: aconitate hydratase [Saccharomyces cerevisiae], encoded by ACO1 (YLR304C)
   enzyme: D-threo-isocitrate hydro-lyase [Escherichia coli], encoded by acnB (b0118); cofactors: a [4Fe-4S] iron-sulfur cluster; located in cytosol
   enzyme: aconitase [Arabidopsis thaliana], encoded by ACO1 (At4g35830)
   enzyme: aconitate hydratase [Homo sapiens], encoded by ACO1 (P21399); located in cytosol
   enzyme: D-threo-isocitrate hydro-lyase (cis-aconitate-forming), gene not recorded (protein aconitase)
   enzyme: aconitate hydratase [Homo sapiens], encoded by ACO2 (Q99798); located in mitochondrial lumen
18. D-threo-isocitrate + NADP+ <=> 2-oxoglutarate + CO2 + NADPH (EC 1.1.1.42)
   enzyme: NADP+-dependent isocitrate dehydrogenase [Arabidopsis thaliana], encoded by cICDH (At1g65930)
   enzyme: isocitrate dehydrogenase [Homo sapiens], encoded by IDH2 (P48735), IDH1 (O75874)
   enzyme: isocitrate dehydrogenase [Azotobacter vinelandii], encoded by icd (P16100)
   enzyme: isocitrate dehydrogenase [Haloarcula marismortui], encoded by icd (Q5UXA4)
   enzyme: isocitrate dehydrogenase [Helicobacter pylori], encoded by icd (B2ZP83)
   enzyme: isocitrate dehydrogenase [Escherichia coli], encoded by icd (b1136); cofactors: Mn2+; inhibited by 3-oxalomalate (competitive), oxaloacetate (competitive), glyoxylate (competitive), phenylglyoxal, phosphoenolpyruvate (allosteric); located in cytosol
   enzyme: NADP-dependent isocitrate dehydrogenase [Saccharomyces cerevisiae], encoded by IDP2 (YLR174W); inhibited by 2-oxoglutarate (competitive)
   enzyme: isocitrate dehydrogenase [Mycobacterium tuberculosis], encoded by icd1 (Rv3339c); cofactors: Zn2+, Mg2+
   enzyme: isocitrate dehydrogenase [Chlorobium limicola], encoded by idh (Q8L0X8); cofactors: NADPH; inhibited by oxaloacetate (competitive)
19. L-glutamate + H2O + NAD+ <=> 2-oxoglutarate + ammonium + NADH + H+ (EC 1.4.1.2)
   enzyme: glutamate dehydrogenase (NAD-dependent), gene not recorded (protein glutamate dehydrogenase α subunit)
   enzyme: NAD-dependent glutamate dehydrogenase [Saccharomyces cerevisiae], encoded by GDH2 (YDL215C)
   enzyme: glutamate dehydrogenase (NAD-dependent), gene not recorded (protein NAD-glutamate dehydrogenase subunit); activated by L-arginine, L-threonine, L-serine, L-lysine, L-histidine, L-methionine, L-asparagine, glycine, L-tryptophan, L-cysteine, L-valine, L-glutamine, L-alanine, L-tyrosine, L-leucine, L-aspartate, L-phenylalanine, L-isoleucine; inhibited by oxaloacetate (noncompetitive), hydroxylamine (competitive), adipate (competitive), succinate (noncompetitive), NADP+ (noncompetitive), glutarate (competitive), L-glutamate (noncompetitive), NADH (competitive), fumarate (noncompetitive), 2-oxoglutarate, (S)-malate (noncompetitive)
   enzyme: glutamate dehydrogenase, gene not recorded (protein glutamate dehydrogenase subunit)
   enzyme: glutamate dehydrogenase (NAD-dependent) [Arabidopsis thaliana], encoded by GDH2 (At5g07440)
   enzyme: glutamate dehydrogenase (NAD-dependent) [Peptoniphilus asaccharolyticus], encoded by gdhA (P28997)
   enzyme: glutamate dehydrogenase [Halobacterium salinarum], encoded by gdhA
   enzyme: glutamate dehydrogenase [Arabidopsis thaliana], encoded by GDH1

Genes (99): mch, mcl1, mclA, mcl, Msed_1375, Msed_0148, Msed_0147, pccA, pccB, Caur_3435, Caur_2034, PCCA, Pcca, Pccb, accB, accC, PCCB, mcee, epi, MCEE, GI:18042134, Msed_0639, mutA, mutB, Caur_2509, Caur_2508, Msed_0638, Msed_2055, MUT, mcmA, scpA, mamB, mamA, glmE, glmS, mal, Q05514, mct, Tb927.3.2230, Tb10.6k15.3250, SUCLA2, SUCLG1, α-SCS2, β-SCS, sucD, sucC, SDH4, SDH3, SDH1, SDH2, sdhA, SDH3-1, SDH5, SDH6, SDH7-2, SDH8, fumC, fumB, fumD, FUM2, AY296131, FH, fumE, fumA, ms, AT5G09660, mdh, At3G47520, cMDH, MDH1, cmdh, AT1G53240, cyMDH, AT2G22780, MDH2, gltA, gltA2, CS, aarA, CIT3, prpC, citZ, CSY4, ACO2, Aco, acnB, ACO1, acn, acnA, cICDH, IDH2, icd, IDH1, IDP2, icd1, idh, GDH2, gdhA, GDH1

The pathway described above is: methylaspartate cycle

Identifier: PWY-6728
Pathway class: Generation of Precursor Metabolites and Energy
Expected taxonomic range: Halobacteria
Key reactions: glutamate mutase; 3-methylaspartase
